# firsocostat
Type: synthetic organic

Targets:
Acetyl-CoA carboxylase 1 [ACACA] (allosteric modulator, negative, selective; pIC50 8.7; human; PMID 26976583)
Acetyl-CoA carboxylase 2 [ACACB] (allosteric modulator, negative, selective; pIC50 8.2; human; PMID 26976583)